wcaH, GDP-mannose mannosyl hydrolase (Escherichia coli K-12)

Lipid-related gene in the LIPID MAPS Proteome Database (LMP007674). Gene ID 946559. UniProt P32056.

Synonyms: ECK2045; JW5335; gmm; nudD; yefC
Summary: Nudix hydrolase. [More information is available at EcoGene: EG11789]. GDP-mannose mannosyl hydrolase (GDPMH) is able to hydrolyze both GDP-mannose and GDP-glucose. [More information is available at EcoCyc: EG11789].
Biophysicochemical Properties: Kinetic parameters: KM=0.3 mM for GDP-mannose {ECO:0000269 PubMed:7592609}; KM=1.9 mM for GDP-glucose {ECO:0000269 PubMed:7592609}; Vmax=1.6 umol/min/mg enzyme with GDP-mannose as substrate {ECO:0000269 PubMed:7592609}; Vmax=7.5 umol/min/mg enzyme with GDP-glucose as substrate {ECO:0000269 PubMed:7592609}; Note=GDP-alpha-D-mannose is likely to be the biological substrate, but the Kcat/KM obtained with GDP-alpha-D-glucose is very similar to that with GDP-alpha-D-mannose.; pH dependence: Optimum pH is 9.3. {ECO:0000269 PubMed:7592609};
Catalytic Activity: GDP-D-mannose + H(2)O = GDP + D-mannose. {ECO:0000255 HAMAP-Rule:MF_00941, ECO:0000269 PubMed:10913267, ECO:0000269 PubMed:7592609}.
Cofactor: Name=Mg(2+); Xref=ChEBI:CHEBI:18420; Evidence={ECO:0000255 HAMAP-Rule:MF_00941, ECO:0000269 PubMed:10913267, ECO:0000269 PubMed:12196023, ECO:0000269 PubMed:15274914}; Note=Binds 1 Mg(2+) ion per subunit. {ECO:0000255 HAMAP- Rule:MF_00941, ECO:0000269 PubMed:10913267, ECO:0000269 PubMed:12196023, ECO:0000269 PubMed:15274914};
Function: Hydrolyzes both GDP-mannose and GDP-glucose. Could participate in the regulation of cell wall biosynthesis by influencing the concentration of GDP-mannose or GDP-glucose in the cell. Might also be involved in the biosynthesis of the slime polysaccharide colanic acid. {ECO:0000269 PubMed:10913267, ECO:0000269 PubMed:7592609}.
Similarity: Belongs to the Nudix hydrolase family. {ECO:0000255 HAMAP-Rule:MF_00941}.
Similarity: Contains 1 nudix hydrolase domain. {ECO:0000255 HAMAP- Rule:MF_00941}.
Subunit: Homodimer. {ECO:0000255 HAMAP-Rule:MF_00941, ECO:0000269 PubMed:10913267, ECO:0000269 PubMed:15274914, ECO:0000269 PubMed:16981689}.
GO function: GDP-glucosidase activity (IDA); GDP-mannose mannosyl hydrolase activity (IEA); magnesium ion binding (IMP); manganese ion binding (IMP)
GO process: lipopolysaccharide biosynthetic process (IEA)
Domains: GDPMH_Gmm; NUDIX hydrolase domain; NUDIX hydrolase domain-like; NUDIX hydrolase, conserved site